Automatic matches of the figure's words to Drosophila melanogaster gene names (unchecked): fog, smog, cta, RhoGEF2, RhoL, Rho1, gb, gy, Rok

Caption: The putative Fog signaling pathway. In the absence of Fog, the Gα12/13 subunit, Concertina (Cta), along with its binding partners Gϒ and Gβ, are inactive and associated with the co-receptors Mist and Smog. Ric-8 chaperones Cta and regulates its subcellular localization. Upon Fog binding, Cta disassociates from Gϒ, and Gβ recruits RhoGEF2 to the cell membrane where it catalyzes the exchange of GDP for GTP in the small GTPase Rho1. GTP-bound Rho1, now active, activates Rho Kinase (Rok), which phosphorylates the RLC of non-muscle myosin, leading to its activation and subsequent cellular contractility. Please click here to view a larger version of this figure.
Paper: A Cell-based Assay to Investigate Non-muscle Myosin II Contractility via the Folded-gastrulation Signaling Pathway in Drosophila S2R+ Cells. Kimberly A. Peters, et al. J Vis Exp. 2018;(138):58325. PMC6128210, F1
Pathway figure: Fog signaling pathway
